Protoporphyrin-IX biosynthesis in Xanthomonas campestris pv. campestris (strain ATCC 33913 / DSM 3586 / NCPPB 528 / LMG 568 / P 25)

Class: Porphyrin-containing compound metabolism

Sub-pathway: 5-aminolevulinate from L-glutamyl-tRNA(Glu)
Step 1 of 2: Glutamyl-tRNA reductase, gene hemA (XCC0868), UniProt Q8PC67, EC 1.2.1.70
  (S)-4-amino-5-oxopentanoate + tRNA(Glu) + NADP(+) = L-glutamyl-tRNA(Glu) + NADPH + H(+) [RHEA:12344]
  Function: Catalyzes the NADPH-dependent reduction of glutamyl-tRNA(Glu) to glutamate 1-semialdehyde (GSA).
  Evidence for the pathway: by sequence model
Step 2 of 2: Glutamate-1-semialdehyde 2,1-aminomutase, gene hemL (XCC3272), UniProt Q8P5R4, EC 5.4.3.8
  (S)-4-amino-5-oxopentanoate = 5-aminolevulinate [RHEA:14265]
  Cofactors: pyridoxal 5'-phosphate
  Location: Cytoplasm
  Evidence for the pathway: by sequence model

Sub-pathway: coproporphyrinogen-III from 5-aminolevulinate
Step 2 of 4: Porphobilinogen deaminase, gene hemC (XCC3511), UniProt Q8P536, EC 2.5.1.61
  4 porphobilinogen + H2O = hydroxymethylbilane + 4 NH4(+) [RHEA:13185]
  Cofactors: dipyrromethane
  Evidence for the pathway: by sequence model
Step 4 of 4: Uroporphyrinogen decarboxylase, gene hemE (XCC2844), UniProt Q8P6X1, EC 4.1.1.37
  uroporphyrinogen III + 4 H(+) = coproporphyrinogen III + 4 CO2 [RHEA:19865]
  Location: Cytoplasm
  Evidence for the pathway: by sequence model

Sub-pathway: protoporphyrinogen-IX from coproporphyrinogen-III (O2 route)
Step 1 of 1: Oxygen-dependent coproporphyrinogen-III oxidase, gene hemF (XCC4019), UniProt Q8P3Q0, EC 1.3.3.3
  coproporphyrinogen III + O2 + 2 H(+) = protoporphyrinogen IX + 2 CO2 + 2 H2O [RHEA:18257]
  Cofactors: a divalent metal cation
  Location: Cytoplasm
  Function: Involved in the heme biosynthesis. Catalyzes the aerobic oxidative decarboxylation of propionate groups of rings A and B of coproporphyrinogen-III to yield the vinyl groups in protoporphyrinogen-IX.
  Evidence for the pathway: by sequence model
